Candidate Homo sapiens genes, from OCR of the figure and alias matching: JUNB, TAM, FZD7, MIRLET7B

Caption: Exosomal ncRNA communication between prostate cancer cells and immune cells in the TME. In the immune microenvironment of prostate cancer, tumor cells and immune cells form a bidirectional regulatory network through exosomal ncRNAs. Exosomal CXCL14/miR-let-7b secreted by tumor cells induces the polarization of M2 macrophages, and M2 macrophages activate the Wnt pathway through exosomal circ-0000326 to promote tumor progression. Meanwhile, exosomal ZNF667-AS1/miR-203 of prostate cancer cells can inhibit Treg cells or induce M1 macrophages, enhancing anti-tumor immunity. In addition, immune cells (such as MDSCs/TAMs) directly promote tumor proliferation and EMT through exosomal circMID1/miR-95. This dynamic balance not only maintains the immunosuppressive microenvironment but also has the potential for immune activation, providing new strategies for targeting the immune microenvironment. (MDSC, myeloid-derived suppressor cells; TAM, tumor associated macrophage; M2, M2 macrophages; M1, M1 macrophages; MID1, midline1; JUNB, Jun B proto-oncogene; U2AF, U2 small nuclear RNA auxiliary factor 1; FZD7, frizzled class receptor 7)
Paper: Exosomal non-coding RNAs: orchestrators of intercellular crosstalk in the prostate cancer tumor microenvironment. Huanglin Duan, et al. Front Immunol. 2025 Nov 21;16(NA). PMC12678251, F4
Pathway figure: Exosomal ncRNA communication between prostate cancer cells and immune cells in the TME
